SynGO synapse annotation of Gabra5
GO-CAM causal activity model. Organism: Rattus norvegicus.
Rationale: Fig.4: "Single-label experiments also show anti-α5 immunogold particles that are associated with synapses (arrows, Fig. 4 I-K), frequently having symmetric, or Gray's type 2, morphology (Fig. 4 I and J)." Fig,5: "Double-labeling experiments with the postsynaptic GABAergic markers β2/3 or γ2 GABAAR subunits or gephyrin (Fig. 5 F-Q), showed that the α5 immunoreactivity (arrows, Fig. 5 F-N), was associated with synaptic membranes at GABAergic synapses.". Experimental description: "Briefly, 35-70 day old Sprague Dawley rats were anesthetized as described above and perfused with 800 ..."

Annotated activities:
1. activity of Gabra5 [PMID 16998906]
   occurs in: postsynaptic membrane (part of neocortex) [PMID 16998906]
2. activity of Gabra5 [PMID 16998906]
   occurs in: postsynaptic membrane (part of hippocampal formation) [PMID 16998906]

Gene products: Gabra5